Organism: Acinetobacter baumannii (strain AB307-0294)

Sub-pathway: oxaloacetate from (S)-malate (quinone route)
Step 1 of 1: Probable malate:quinone oxidoreductase, gene mqo (ABBFA_002685), UniProt B7GYG6, EC 1.1.5.4
  (S)-malate + a quinone = a quinol + oxaloacetate [RHEA:46012]
  Cofactors: FAD
  Evidence for the pathway: by sequence model

Sub-pathway: succinate from succinyl-CoA (ligase route)
Step 1 of 1: Succinate--CoA ligase [ADP-forming] subunit beta, gene sucC (ABBFA_000766), UniProt B7GXK7, EC 6.2.1.5
  succinyl-CoA + ADP + phosphate => succinate + ATP + CoA [RHEA:17661]
  succinyl-CoA + GDP + phosphate => GTP + succinate + CoA [RHEA:22120]
  Cofactors: Mg(2+)
  Function: Succinyl-CoA synthetase functions in the citric acid cycle (TCA), coupling the hydrolysis of succinyl-CoA to the synthesis of either ATP or GTP and thus represents the only step of substrate-level phosphorylation in the TCA. The beta subunit provides nucleotide specificity of the enzyme and binds the substrate succinate, while the binding sites for coenzyme A and phosphate are found in the alpha subunit.
  Evidence for the pathway: by sequence model

Pathway: tricarboxylic acid cycle (carbohydrate metabolism) in Acinetobacter baumannii (strain AB307-0294).
